Drug group: Nemiralisib
KEGG drug group DG02995

Class
- Antineoplastic
- DG03139  PI3K inhibitor

Members
- D11267  Nemiralisib (USAN/INN)
- D11354  Nemiralisib succinate (USAN)
